MNXR109123: zeta-carotene,hydrogen-donor:oxygen oxidoreductase

Reaction: Reduced acceptor + all-trans-zeta-carotene + O2 = all-trans-neurosporene + Acceptor + 2 H2O
Not balanced or not checked.
EC numbers: 1.3.5.6 (9,9'-di-cis-zeta-carotene desaturase); 1.3.99.26 (all-trans-zeta-carotene desaturase); 1.3.99.28 (phytoene desaturase (neurosporene-forming)); 1.3.99.30 (phytoene desaturase (3,4-didehydrolycopene-forming))

The same reaction in each source database:
- KEGG R04798 (zeta-carotene,hydrogen-donor:oxygen oxidoreductase): all-trans-zeta-Carotene + Reduced acceptor + Oxygen <=> all-trans-Neurosporene + 2 H2O + Acceptor
